MNXR177267: RXN-8623.c

Reaction: dopamine + O2 = dopamine quinone + 2 H2O
Not balanced or not checked.
EC numbers: 1.10.3.-

The same reaction in each source database:
- ModelSEED rxn25041 (RXN-8623.c): O2 + 2 H+ + Dopamine = 2 H2O + Dopamine quinone
